A KEGG ortholog group

Reactions catalysed:
NADPH + NAD+ + H+ <=> NADP+ + NADH + H+ (R13176)

Pathways:
Nicotinate and nicotinamide metabolism (map00760)
Metabolic pathways (map01100)

Diseases:
Familial glucocorticoid deficiency (H00256)

Functional classification:
Enzymes > 7. Translocases > 7.1  Catalysing the translocation of protons > 7.1.1  Linked to oxidoreductase reactions > 7.1.1.1  this ortholog

The ortholog described above: proton-translocating NAD(P)+ transhydrogenase
KEGG ortholog K00323
Symbol: NNT
EC: 7.1.1.1

Genes in model organisms:
Homo sapiens (human): NNT
Mus musculus (house mouse): Nnt
Caenorhabditis elegans (nematode): nnt-1
Rattus norvegicus (rat): Nnt
Danio rerio (zebrafish): nnt2, nnt

Cross-references:
GO: 0008746
TC: 3.D.2.3

References:
Zieger B and Ware J. Cloning and deduced amino acid sequence of human nicotinamide nucleotide transhydrogenase. DNA Seq 7:369-73 (1997) PMID:9524818
